Pathway figure: Biosynthetic pathways of squalene from Camellia oleifera through MVA pathway and DOXP/MEP pathway [53]
Paper: Squalene in Camellia oleifera: Biosynthetic Pathways, Regulatory Networks, and Functional Perspectives. Aoxue Wang, et al. Plants (Basel). 2026 Jun;15(11). PMC13258921, F2

Caption: Biosynthetic pathways of squalene from Camellia oleifera through MVA pathway and DOXP/MEP pathway [53]. Enzyme abbreviations: AACT, acetoacetyl-CoA thiolase; HMGS, HMG-CoA synthase; HMGR, HMG-CoA reductase; MVK, mevalonate kinase; PMK, 5-phosphomevalonate kinase; MVD, mevalonate 5-diphosphate decarboxylase; DXS, 1-deoxy-D-xylulose-5-phosphate synthase; DXR, 1-deoxy-D-xylulose-5-phosphate reductoisomerase; MCT, 2-C-methyl-D-erythritol 4-phosphate cytidylyltransferase; CMK, 4-diphosphocytidyl-2-C-methyl-D-erythritol kinase; MDS, 2-C-methyl-D-erythritol 2,4-cyclodiphosphate synthase; HDS, (E)-4-hydroxy-3-methylbut-2-enyl-diphosphate synthase; HDR, 4-hydroxy-3-methylbut-2-enyl diphosphate reductase; IDI, isomerase; FPS, diphosphate synthase; SQS, squalene synthase
